1-nitro-5-glutathionyl-6-hydroxy-5,6-dihydronaphthalene glutathione-lyase (epoxide-forming)
KEGG reaction R07026

[Equation]
1-Nitronaphthalene-5,6-oxide + Glutathione <=> 1-Nitro-5-glutathionyl-6-hydroxy-5,6-dihydronaphthalene

[Compounds]
- Glutathione (C00051, C10H17N3O6S)
- 1-Nitronaphthalene-5,6-oxide (C14800, C10H7NO3)
- 1-Nitro-5-glutathionyl-6-hydroxy-5,6-dihydronaphthalene (C14806, C20H24N4O9S)

[Substrate-product pairs]
- Glutathione / 1-Nitro-5-glutathionyl-6-hydroxy-5,6-dihydronaphthalene (RC01704)
- 1-Nitronaphthalene-5,6-oxide / 1-Nitro-5-glutathionyl-6-hydroxy-5,6-dihydronaphthalene (RC01759)

[Pathways]
- Metabolism of xenobiotics by cytochrome P450 (map00980)

[Enzymes]
- glutathione transferase (EC 2.5.1.18)

[Orthologs]
- glutathione S-transferase (GST, gst, K00799): human GSTO2, GSTA5, GSTT4, GSTA1, GSTA2, GSTA3, GSTA4, GSTM1, GSTM2, GSTM3, GSTM4, GSTM5, GSTP1, GSTT1, GSTT2, MGST1, MGST2, MGST3, GSTT2B, GSTO1; budding yeast GTT1, URE2; Arabidopsis GSTF7, GSTF6, GSTF5, GSTF4, GSTU18, ERD9, GSTU24, GSTU25, GSTU26, GSTU13, GSTU14, GSTF14, GSTU28, GSTU15, GSTU16, AT1G65820, GSTU12, GSTU11, GSTU10, GSTU23, GSTU22, GSTU21, GSTU20, GSTU19, GSTF3, GSTU7, GSTU6, GSTU5, GSTU4, GSTU3, GSTU2, GSTU1, GSTF9, GSTF10, GSTF8, GSTF11, GSTU8, GSTU27, GSTL2, ATGSTF13, GSTF2, GSTL1, GSTL3, GSTF12, GSTT1, GSTT3, GSTT2, GSTU9; E. coli gstB, gstA, yfcF
- prostaglandin-H2 D-isomerase / glutathione transferase (HPGDS, K04097): human HPGDS
- glutathione S-transferase kappa 1 (GSTK1, K13299): human GSTK1
- glutathione S-transferase P (GSTP, K23790): human GSTP1

[Comment]
- glutathione S-transferase
